MNXR118934: acyl-CoA oxidase

Reaction: 2-trans, 5-cis, 7-trans-tetradecatrienoyl-CoA + H2O2 = 5-cis, 7-trans-tetradecadienoyl-CoA + O2
Mass and charge balanced.
EC numbers: 1.3.3.6 (acyl-CoA oxidase)

The same reaction in each source database:
- MetaCyc RXN-14796: 5-cis, 7-trans-tetradecadienoyl-CoA + dioxygen => 2-trans, 5-cis, 7-trans-tetradecatrienoyl-CoA + hydrogen peroxide
- ModelSEED rxn45678: O2 + 5-cis, 7-trans-tetradecadienoyl-CoA = H2O2 + 2-trans, 5-cis, 7-trans-tetradecatrienoyl-CoA
